ADP:D-ribose-5-phosphate adenylyltransferase
KEGG reaction R01052

Equation
ADP + D-Ribose 5-phosphate <=> Orthophosphate + ADP-ribose

Compounds
- ADP (C00008, C10H15N5O10P2)
- Orthophosphate (C00009, H3PO4)
- D-Ribose 5-phosphate (C00117, C5H11O8P)
- ADP-ribose (C00301, C15H23N5O14P2)

Substrate-product pairs
- D-Ribose 5-phosphate / ADP-ribose (RC00002)

Enzymes
- ADP ribose phosphorylase (EC 2.7.7.35)

Cross-references
- RHEA: 14532
